Curated chemical-gene interactions, Comparative Toxicogenomics Database
Organism: Danio rerio

Interactions in context:
- the compound inhibits the reaction [[oxadiazon co-treated with butachlor] results in decreased expression of AXIN2 mRNA] (PMID 32504889)
- the compound inhibits the reaction [[oxadiazon co-treated with butachlor] results in decreased expression of BCL2A mRNA] (PMID 32504889)
- the compound inhibits the reaction [[oxadiazon co-treated with butachlor] results in increased activity of CAT protein] (PMID 32504889)
- the compound inhibits the reaction [[oxadiazon co-treated with butachlor] results in decreased expression of CTNNB1 mRNA] (PMID 32504889)
- the compound inhibits the reaction [[oxadiazon co-treated with butachlor] results in increased expression of GATA4 mRNA] (PMID 32504889)
- the compound inhibits the reaction [[oxadiazon co-treated with butachlor] results in decreased expression of LEF1 mRNA] (PMID 32504889)
- the compound inhibits the reaction [[oxadiazon co-treated with butachlor] results in increased expression of MYH6 mRNA] (PMID 32504889)
- the compound inhibits the reaction [[oxadiazon co-treated with butachlor] results in increased expression of MYH7 mRNA] (PMID 32504889)
- the compound inhibits the reaction [[oxadiazon co-treated with butachlor] results in increased expression of NPPA mRNA] (PMID 32504889)
- the compound inhibits the reaction [[oxadiazon co-treated with butachlor] results in decreased expression of TBX2B mRNA] (PMID 32504889)
- the compound inhibits the reaction [[oxadiazon co-treated with butachlor] results in decreased expression of TBX5A mRNA] (PMID 32504889)

Effects on cell and tissue processes:
- the compound inhibits the reaction [[apatinib affects embryo development] which affects liver development], in Embryo, Nonmammalian, Liver (PMID 37551640)
- the compound inhibits the reaction [dichlorfop-methyl affects embryo development], in Embryo, Nonmammalian, Heart (PMID 31935613)
- the compound inhibits the reaction [[lenvatinib affects embryo development] which affects liver development], in Embryo, Nonmammalian, Liver (PMID 34534561)
- the compound affects the reaction [[pendimethalin affects embryonic organ development] which affects heart development], in Embryo, Nonmammalian, Heart (PMID 34280841)
- the compound inhibits the reaction [[[oxadiazon co-treated with butachlor] affects lipid catabolic process] which results in increased abundance of Malondialdehyde], in Embryo, Nonmammalian (PMID 32504889)
- the compound promotes the reaction [mefenoxam affects macrophage homeostasis], in Embryo, Nonmammalian, Head (PMID 34863748)
- the compound promotes the reaction [mefenoxam affects neutrophil homeostasis], in Embryo, Nonmammalian, Hematopoietic System, Tail (PMID 34863748)
- the compound inhibits the reaction [[dichlorfop-methyl affects reactive oxygen species metabolic process] which results in increased abundance of Reactive Oxygen Species], in Embryo, Nonmammalian, Heart (PMID 31935613)
- the compound inhibits the reaction [[[oxadiazon co-treated with butachlor] affects reactive oxygen species metabolic process] which results in increased abundance of Reactive Oxygen Species], in Embryo, Nonmammalian (PMID 32504889)
- the compound affects the reaction [[oxadiazon co-treated with butachlor] affects superoxide dismutase activity], in Embryo, Nonmammalian (PMID 32504889)

Compound: 2-amino-4-(3,4-(methylenedioxy)benzylamino)-6-(3-methoxyphenyl)pyrimidine (MeSH C581356)
